Regulator: SRY (sex determining region Y)
Organism: Homo sapiens
Source: CollecTRI2
Regulator class: DNA-binding transcription factor
Content: signed links from curated resources and from text mining of abstracts (ExTRI2); counts in brackets are statements of an increase or a decrease

Activated targets (51):
- ACAN (aggrecan): ExTRI2 (2 up, 1 down); PMID 10753864, 28851291, 35081865
- ACE (angiotensin I converting enzyme): ExTRI2; PMID 19809364
- ACSL4 (acyl-CoA synthetase long chain family member 4): ExTRI2; PMID 11485311
- AGT (angiotensinogen): ExTRI2, NTNU Curated (7 up, 0 down); PMID 19809364, 22315667, 25759379
- AMH (anti-Mullerian hormone): ExTRI2 (8 up, 0 down); PMID 10633860, 9879712, 7985018, 7826621, 11588147, 8430080, 9758876, 8810722 and 4 more
- ANPEP (alanyl aminopeptidase, membrane): ExTRI2; PMID 26013162
- AP2B1 (adaptor related protein complex 2 subunit beta 1): ExTRI2 (2 up, 0 down); PMID 22315667
- CBLN4 (cerebellin 4 precursor): ExTRI2, GEREDB; PMID 19211811
- CDH1 (cadherin 1): ExTRI2; PMID 14745005, 26175850
- CLDN5 (claudin 5): ExTRI2; PMID 29115856
- COL2A1 (collagen type II alpha 1 chain): ExTRI2 (3 up, 1 down); PMID 28851291, 23662774, 35081865, 11375127
- COL9A1 (collagen type IX alpha 1 chain): ExTRI2; PMID 12399468
- CST9L (cystatin 9 like): ExTRI2; PMID 15923608
- CYP11A1 (cytochrome P450 family 11 subfamily A member 1): ExTRI2; PMID 9096876
- CYP17A1 (cytochrome P450 family 17 subfamily A member 1): ExTRI2; PMID 9096876
- CYP19A1 (cytochrome P450 family 19 subfamily A member 1): ExTRI2; PMID 9879712
- CYP4V2 (cytochrome P450 family 4 subfamily V member 2): NTNU Curated; PMID 7958928
- ETV2 (ETS variant transcription factor 2): ExTRI2, TRRUST, NTNU Curated (3 up, 0 down); PMID 22613723, 27611740
- FGF9 (fibroblast growth factor 9): ExTRI2 (11 up, 0 down); PMID 25605784, 32886743, 16700629, 38053127, 11290325, 26401661, 18155190, 27495231 and 3 more
- FOSL1 (FOS like 1, AP-1 transcription factor subunit): ExTRI2, GEREDB (4 up, 0 down); PMID 8183916, 9115712
- GALR2 (galanin receptor 2): ExTRI2; PMID 37333213
- HSD3B1 (hydroxy-delta-5-steroid dehydrogenase, 3 beta- and steroid delta-isomerase 1): ExTRI2; PMID 9096876
- HSPA1A (heat shock protein family A (Hsp70) member 1A): ExTRI2 (2 up, 0 down); PMID 15680367, 19036799
- HSPA5 (heat shock protein family A (Hsp70) member 5): ExTRI2; PMID 22613557
- ICAM1 (intercellular adhesion molecule 1): ExTRI2; PMID 25783200
- ITGAL (integrin subunit alpha L): ExTRI2; PMID 25783200
- LHCGR (luteinizing hormone/choriogonadotropin receptor): ExTRI2; PMID 9096876
- MAOA (monoamine oxidase A): ExTRI2 (3 up, 0 down); PMID 19661285, 21919034
- MC2R (melanocortin 2 receptor): ExTRI2; PMID 21408198
- NFKBIB (NFKB inhibitor beta): ExTRI2, TRRUST; PMID 12475944
- NHERF2 (NHERF family PDZ scaffold protein 2): ExTRI2; PMID 16166090
- NTF3 (neurotrophin 3): ExTRI2; PMID 21508350
- NWD1 (NACHT and WD repeat domain containing 1): ExTRI2, GOA (2 up, 0 down); PMID 24681825
- POMC (proopiomelanocortin): ExTRI2 (4 up, 0 down); PMID 33796006
- POU5F1 (POU class 5 homeobox 1): ExTRI2 (3 up, 0 down); PMID 26013162, 23361361
- PRM1 (protamine 1): ExTRI2 (2 up, 0 down); PMID 38170186
- PROX1 (prospero homeobox 1): ExTRI2; PMID 20360386
- PTGDS (prostaglandin D2 synthase): ExTRI2 (2 up, 0 down); PMID 18155190, 17277314
- REN (renin): ExTRI2 (5 up, 0 down); PMID 19809364, 22315667, 25759379, 19500370
- SF1 (splicing factor 1): ExTRI2 (2 up, 0 down); PMID 9879712, 18244926
- SGF29 (SAGA complex associated factor 29): ExTRI2 (2 up, 0 down); PMID 23893245, 26322172
- SOX2 (SRY-box transcription factor 2): ExTRI2 (2 up, 1 down); PMID 23361361, 22539273, 9161426, 36361852, 28636992, 25635436
- SOX21 (SRY-box transcription factor 21): ExTRI2; PMID 36831315, 36361852
- SOX5 (SRY-box transcription factor 5): ExTRI2; PMID 20051655, 21732189
- SOX6 (SRY-box transcription factor 6): ExTRI2; PMID 20051655
- SOX9 (SRY-box transcription factor 9): ExTRI2, TRRUST, GEREDB, NTNU Curated (97 up, 10 down); PMID 11980203, 19513096, 19753101, 22215485, 22613723, 21408189, 21412441, 18454134 and 116 more
- SSRP1 (structure specific recognition protein 1): ExTRI2; PMID 28054960
- TCF21 (transcription factor 21): ExTRI2 (3 up, 0 down); PMID 21637323, 23034159
- TES (testin LIM domain protein): ExTRI2 (2 up, 0 down); PMID 25265165, 28045957, 21412441
- TH (tyrosine hydroxylase): ExTRI2, TRRUST (7 up, 1 down); PMID 20124442, 22568433, 15464265, 19809364, 19500370, 17324261, 16488877, 19075093
- WDR5 (WD repeat domain 5): ExTRI2, TRRUST (3 up, 0 down); PMID 22523547

Repressed targets (31):
- AR (androgen receptor): ExTRI2 (0 up, 2 down); PMID 11585838, 19752597
- ACE2 (angiotensin converting enzyme 2): ExTRI2 (0 up, 4 down); PMID 22315667, 25759379, 19809364
- WNT4 (Wnt family member 4): ExTRI2 (1 up, 5 down); PMID 16571910, 16700629, 15790596, 36064700, 16207837, 23095882
- NANOG (Nanog homeobox): ExTRI2; PMID 23361361, 22539273
- KLK3 (kallikrein related peptidase 3): ExTRI2, NTNU Curated (0 up, 2 down); PMID 11585838
- TSPYL2 (TSPY like 2): ExTRI2; PMID 36918555
- FN1 (fibronectin 1): ExTRI2; PMID 24407731
- TBX2 (T-box transcription factor 2): ExTRI2; PMID 31580082
- TCF7 (transcription factor 7): ExTRI2; PMID 31580082
- CSNK1A1 (casein kinase 1 alpha 1): ExTRI2; PMID 24407731
- ESR2 (estrogen receptor 2): ExTRI2; PMID 21919034
- TIMP3 (TIMP metallopeptidase inhibitor 3): ExTRI2 (0 up, 2 down); PMID 11869290
- CTNNB1 (catenin beta 1): ExTRI2, NTNU Curated (0 up, 6 down); PMID 22523547, 35075134, 31580082, 18598779
- ALPP (alkaline phosphatase, placental): ExTRI2; PMID 31580082
- WT1 (WT1 transcription factor): ExTRI2, NTNU Curated (1 up, 5 down); PMID 16571910, 9879712, 1478624, 18244926, 22500086
- NBN (nibrin): ExTRI2; PMID 24407731
- MALAT1 (metastasis associated lung adenocarcinoma transcript 1): ExTRI2, NTNU Curated (0 up, 2 down); PMID 24407731
- MSH4 (mutS homolog 4): ExTRI2, GEREDB; PMID 11553915
- SERBP1 (SERPINE1 mRNA binding protein 1): ExTRI2; PMID 24407731
- RSPO1 (R-spondin 1): ExTRI2; PMID 36064700
- SOX10 (SRY-box transcription factor 10): ExTRI2; PMID 15108202
- NFAT5 (nuclear factor of activated T cells 5): ExTRI2; PMID 24407731
- FOXL2 (forkhead box L2): ExTRI2 (0 up, 3 down); PMID 21099207, 35075134, 16207837
- RET (ret proto-oncogene): ExTRI2 (0 up, 2 down); PMID 25267720
- TNFSF11 (TNF superfamily member 11): ExTRI2 (0 up, 2 down); PMID 31409771
- VEGFA (vascular endothelial growth factor A): ExTRI2; PMID 20179096
- SOX3 (SRY-box transcription factor 3): ExTRI2 (1 up, 2 down); PMID 36064700, 25759379, 31760386, 31523625, 11153920
- AXIN2 (axin 2): ExTRI2; PMID 31580082
- MACC1 (MET transcriptional regulator MACC1): ExTRI2; PMID 24407731
- NR0B1 (nuclear receptor subfamily 0 group B member 1): ExTRI2; PMID 18244926, 11283799
- TBX3 (T-box transcription factor 3): ExTRI2 (1 up, 1 down); PMID 31580082, 25455105

Targets with no sign in the literature, given a positive sign by the database's default rules (40):
- BHLHA15 (basic helix-loop-helix family member a15): ExTRI2; PMID 23034159
- BMPR2 (bone morphogenetic protein receptor type 2): ExTRI2; PMID 30252494
- CATSPER1 (cation channel sperm associated 1): ExTRI2; PMID 23313885, 30379860
- CLDN11 (claudin 11): ExTRI2; PMID 10919290
- CLMP (CXADR like cell adhesion molecule): ExTRI2; PMID 17620326
- CST9 (cystatin 9): ExTRI2; PMID 9826679
- CYP26B1 (cytochrome P450 family 26 subfamily B member 1): ExTRI2; PMID 26108792
- DAZ1 (deleted in azoospermia 1): GEREDB; PMID 19072570
- DHH (desert hedgehog signaling molecule): ExTRI2; PMID 31949236
- EDNRB (endothelin receptor type B): ExTRI2; PMID 15170213
- ELAVL2 (ELAV like RNA binding protein 2): ExTRI2; PMID 34490113
- ESR1 (estrogen receptor 1): ExTRI2; PMID 12659635
- FSHR (follicle stimulating hormone receptor): ExTRI2; PMID 19862645
- GATA4 (GATA binding protein 4): ExTRI2; PMID 18244926
- GINS1 (GINS complex subunit 1): ExTRI2; PMID 19285009
- HMGB2 (high mobility group box 2): ExTRI2; PMID 25635436
- KL (klotho): ExTRI2; PMID 32544287
- KNG1 (kininogen 1): ExTRI2; PMID 20025925
- KRT18 (keratin 18): ExTRI2; PMID 8541209
- KRT19 (keratin 19): ExTRI2; PMID 8541209
- MAT1A (methionine adenosyltransferase 1A): ExTRI2; PMID 22209903
- MDM2 (MDM2 proto-oncogene): ExTRI2; PMID 36918555
- MYC (MYC proto-oncogene, bHLH transcription factor): ExTRI2; PMID 26322172
- NCAM1 (neural cell adhesion molecule 1): ExTRI2; PMID 20049565
- NEUROD1 (neuronal differentiation 1): ExTRI2; PMID 21637323
- NEUROG3 (neurogenin 3): ExTRI2; PMID 25071448
- NPR1 (natriuretic peptide receptor 1): ExTRI2; PMID 12095686
- PAX6 (paired box 6): ExTRI2; PMID 23361361
- PDGFRA (platelet derived growth factor receptor alpha): ExTRI2; PMID 30654933
- PGR (progesterone receptor): ExTRI2; PMID 14645115
- PROM1 (prominin 1): TRRUST; PMID 21947321
- QSOX1 (quiescin sulfhydryl oxidase 1): ExTRI2; PMID 10320775
- RHD (Rh blood group D antigen): ExTRI2; PMID 33123201
- SORT1 (sortilin 1): ExTRI2; PMID 16467254
- SOX18 (SRY-box transcription factor 18): ExTRI2; PMID 8884288
- SOX7 (SRY-box transcription factor 7): ExTRI2; PMID 10320775
- SOX8 (SRY-box transcription factor 8): ExTRI2; PMID 26108792
- SPAG6 (sperm associated antigen 6): ExTRI2; PMID 20668334
- THOP1 (thimet oligopeptidase 1): ExTRI2; PMID 12911328
- ZFY (zinc finger protein Y-linked): ExTRI2; PMID 2068784
